Possible Homo sapiens genes, matched automatically to the figure's text: MIR208A, GATA4, MEF2A, CYTOR, IKBKE, MFN2, HOXA9, MYD88, MIR214, MHRT, PLEKHM1

Caption: Interaction of partial ncRNAs in cardiac hypertrophy and heart failure. (A) MiRNAs regulate hypertrophic Ca2+signaling pathway; (B) lncRNAs exert splicing regulation and translational regulation through competing endogenous RNA (ceRNA) mechanism. β-AR, β-adrenoceptors; AT1R, angiotensin Ⅱ type-1 receptor; α-AR, alpha-adrenergic receptor; cAMP, cyclic adenosine monophosphate; PKA, activates protein kinase A; [Ca2+]i, intracellular Ca2+ concentration; CN, calcineurin; NFAT, nuclear factor of activated T cells; Gata4, GATA-binding factor 4; Epac, exchange factor directly activated by cAMP; CaMKⅡ, calmodulin dependent kinase Ⅱ; pCaMKⅡ, the phosphorylation of CaMKⅡ; HDAC, histone deacetylase; Mef2a, myocyte-specific enhancer factor 2A; IP3, inositol 1, 4, 5-trisphosphate; DAG, dystrophin-associated glycoprotein; PKC, protein kinase C; Ras, Ras family of small GTPases; Raf, Raf proto-oncogene serine/threonine-protein kinase; MEK, mitogen-activated extracellular signal-regulated kinase; MAPKs, mitogen-activated protein kinases; Mfn2, mitofusin-2; Myd88, myeloid differentiation primary response gene 88; CaMKⅡδ, calmodulin dependent kinase Ⅱδ; HOXA9, homeobox A9; IKBKE, I-kappa-B kinase epsilon; H3, histone H3; Plekhm1, Pleckstrin homology domain-containing protein family M member 1.
Paper: Noncoding RNAs in Cardiac Hypertrophy and Heart Failure. Peilei Lu, et al. Cells. 2022 Mar;11(5):777. PMC8908994, F2
Pathway figure: Noncoding RNAs in Cardiac Hypertrophy and Heart Failure
